MNXR167774: reaction in the MetaNetX namespace

Reaction: tetradecanedioyl-CoA (MNXM1101949) + O2 (MNXM735438) = (2E)-tetradecenedioyl-CoA (MNXM146675) + H2O2 (MNXM732620)
Mass and charge balanced.
Compounds:
- tetradecanedioyl-CoA (MNXM1101949; chebi:77084), C35H55N7O19P3S, charge -5, SMILES CC(C)(COP(=O)([O-])OP(=O)([O-])OC[C@H]1O[C@@H](N2C=NC3=C2N=CN=C3N)[C@H](O)[C@@H]1OP(=O)([O-])[O-])[C@@H](O)C(=O)NCCC(=O)NCCSC(=O)CCCCCCCCCCCCC(=O)[O-]
- O2 (MNXM735438; chebi:15379), O2, charge 0, SMILES O=O
- (2E)-tetradecenedioyl-CoA (MNXM146675; chebi:77039), C35H53N7O19P3S, charge -5, SMILES CC(C)(COP(=O)([O-])OP(=O)([O-])OC[C@H]1O[C@@H](N2C=NC3=C2N=CN=C3N)[C@H](O)[C@@H]1OP(=O)([O-])[O-])[C@@H](O)C(=O)NCCC(=O)NCCSC(=O)/C=C/CCCCCCCCCCC(=O)[O-]
- H2O2 (MNXM732620; chebi:16240), H2O2, charge 0, SMILES [H]OO[H]

The same reaction in each source database:
- Rhea 40271: tetradecanedioyl-CoA + O2 = (2E)-tetradecenedioyl-CoA + H2O2
